Clustering analysis of the SNOed proteins in ASD and AD mouse models
Proteomics of autism and Alzheimer’s mouse models reveal common alterations in mTOR signaling pathway. Shira Mencer, et al. Transl Psychiatry. 2021;11:480. PMC8448888, F3

“Modulation of chemical synaptic transmission” cluster was enriched in A ASD and B AD, and the “role of PKA in cytoskeleton reorganization” cluster was enriched in C ASD and D AD.

Candidate Homo sapiens genes, from OCR of the figure and alias matching: CPLX2, MYLK, JAK2, POP4, APP, ADNP, APBA1, GNAS
